p38MAPK Signaling Pathway in Osteoarthritis: Pathological and Therapeutic Aspects
p38MAPK Signaling Pathway in Osteoarthritis: Pathological and Therapeutic Aspects. Zongchao Li, et al. J Inflamm Res. 2022;15:723-734. PMC8820459, F1

Basic mechanism of p38MAPK pathway. The P38MAPK signaling pathway involves three key kinases: MAPKKK (beige box), MAPKK (blue box), and MAPK (orange box). P38MAPK signaling pathway can be affected by extracellular stimuli (red box) and then enter the nucleus to active transcription factors (green box).

Automatic matches of the figure's words to Homo sapiens gene names (unchecked): MAX, ATF6, ELK1, ATF2
